An enzyme

Reaction:
Endohydrolysis of (1->3)-alpha-D-glucosidic linkages in isolichenin, pseudonigeran and nigeran

Name of this enzyme: glucan endo-1,3-alpha-glucosidase
EC 3.2.1.59
Class: Hydrolases > Glycosylases > Glycosidases, i.e. enzymes that hydrolyse O- and S-glycosyl compounds
Systematic name: 3-alpha-D-glucan 3-glucanohydrolase
Also called: endo-1,3-alpha-glucanase; mutanase; endo-(1->3)-alpha-glucanase; cariogenase; cariogenanase; endo-1,3-alpha-D-glucanase; 1,3(1,3; 1,4)-alpha-D-glucan 3-glucanohydrolase

Comment:
Products from pseudonigeran (1,3-alpha-D-glucan) are nigerose and alpha-D-glucose.

Orthologs:
glucan endo-1,3-alpha-glucosidase (K08254)

History:
EC 3.2.1.59 created 1972

References:
Hasegawa S and Nordin JH. Enzymes that hydrolyze fungal cell wall polysaccharides. I. Purification and properties of an endo-alpha-D-(1-3)-glucanase from Trichoderma. J Biol Chem 244:5460-70 (1969) PMID:5388595
